Reaction: 3 Oxononanoyl CoA (MNXM1091893) + NADPH (MNXM738702) = 3 Hydroxynonanoyl CoA (MNXM1092449) + NADP(+) (MNXM5)
Not balanced or not checked.

The same reaction in each source database:
- BiGG: Nicotinamide adenine dinucleotide phosphate + 3 Hydroxynonanoyl CoA = H+ + Nicotinamide adenine dinucleotide phosphate - reduced + 3 Oxononanoyl CoA

Names: 3R 3 Hydroxyacyl CoANADP oxidoreductase

Source identifiers: BiGG RHACOAR90
MetaNetX MNXR162574
